Overview of peptide perception by different receptors
Q&A: How does peptide signaling direct plant development?. Maike Breiden, et al. BMC Biol. 2016;14:58. PMC4938917, F3

Overview of peptide perception by different receptors. CLV3 can be perceived by CLV1 or CLV2/CRN and RPK2/TOAD2 (not shown in the figure) in the shoot apical meristem. CLE40 is recognized by different receptors in the proximal and distal root meristem (CLV2/CRN, ACR4, and CLV1). The downstream signaling components of these CLE pathways are not yet known. MKK5, MPK6, and calcium signaling might play a role. The pathogen infection signaling pathway mediated by flg22 binding to FLS2 is better understood. Binding of flg22 to the receptor complex FLS2/BAK1 leads to activation of BIK1, which then activates downstream components such as RbohD or MAPKs. Floral abscission is mediated by the signaling peptide IDA, which interacts with the receptors HAE and HSL2. Receptor activation leads to binding to SERKs and to the downstream signaling cascade which involves MKK4/5, MPK3/6, and KNAT1
